Organism: Magnetospirillum magnetotacticum MS-1
Source: RegPrecise 3
Regulator type: Transcription factor
Regulation mode: activator
Size: 30 genes in 6 operons
Method: comparative genomics reconstruction; positions are relative to the first gene's start codon

Regulated operons:
- draT-draG-PF03960. Sites: TGTGCGGAATCCGACA at -139 (score 5); TGTTGCAACCCCAACA at -109 (score 4.6). Genes: draT (Magn03009023): NAD(+)--dinitrogen-reductase ADP-D-ribosyltransferase (EC 2.4.2.37); draG (Magn03009024): ADP-ribosylglycohydrolase (EC 3.2.-.-); PF03960 (Magn03009025): Nitrogenase-associated protein.
- nifB-fdxN-nifZ-nifT-sir2. Sites: TGTCGCATCCCCGCCC at -135 (score 4.4); TGTCGGGGATGCGACA at -116 (score 5.5). Genes: nifB (Magn03009032): Nitrogenase FeMo-cofactor synthesis FeS core scaffold and assembly protein NifB; fdxN (Magn03009031): 4Fe-4S ferredoxin, nitrogenase-associated; nifZ (Magn03009030): Nitrogen fixation protein NifZ; nifT (Magn03009029): Nitrogen fixation protein nifT; sir2 (Magn03009028): Conserved hypothetical protein.
- rnfX-rseC-rnfA-rnfB-rnfC-rnfD-rnfG-rnfE-rnfH. Site: TGTCGCTTTTGCGACA at -326 (score 5.2). Genes: rnfX (Magn03008147): Periplasmic protein, probably involved in maturation of Rnf complex; rseC (Magn03008146): Sigma factor RpoE regulatory protein RseC; rnfA (Magn03008145): Electron transport complex protein RnfA; rnfB (Magn03008144): Electron transport complex protein RnfB; rnfC (Magn03008143): Electron transport complex protein RnfC; rnfD (Magn03008142): Electron transport complex protein RnfD; rnfG (Magn03008141): Electron transport complex protein RnfG; rnfE (Magn03008140): Electron transport complex protein RnfE; rnfH (Magn03008139): Electron transport complex protein RnfH.
- iscN-nifV-nifW. Site: TGTCGCAAAACCGACA at -126 (score 5.3). Genes: iscN (Magn03009011): Fe-S cofactor nitrogenase synthesis protein IscN; nifV (Magn03009010): Homocitrate synthase (EC 2.3.3.14); nifW (Magn03009009): Nitrogenase-stabilizing/protective protein nifW.
- nifE-nifN-nifX-PF03270-fdxB-nifQ. Site: TGTCGCATCCCCGACA at -118 (score 5.5). Genes: nifE (Magn03009017): Nitrogenase FeMo-cofactor scaffold and assembly protein NifE; nifN (Magn03009016): Nitrogenase FeMo-cofactor scaffold and assembly protein NifN; nifX (Magn03009015): Nitrogenase FeMo-cofactor carrier protein NifX; PF03270 (Magn03009014): Conserved hypothetical protein, probably related to nitrogen fixation protein; fdxB (Magn03009013): Nitrogenase specific ferredoxin III protein FdxB; nifQ (Magn03009012): Nitrogenase FeMo-cofactor synthesis molybdenum delivery protein NifQ.
- nifH-nifH-nifD-nifK. Sites: TGTTGGGGTTGCAACA at -223 (score 4.6); TGTCGGATTCCGCACA at -193 (score 5). Genes: nifH (Magn03009022): Nitrogenase (molybdenum-iron) reductase and maturation protein NifH; nifH (Magn03009021): Nitrogenase (molybdenum-iron) reductase and maturation protein NifH; nifD (Magn03009020): Nitrogenase (molybdenum-iron) alpha chain (EC 1.18.6.1); nifK (Magn03009019): Nitrogenase (molybdenum-iron) beta chain (EC 1.18.6.1).

Regulon: NifA regulon
Biological process: Nitrogen fixation
Regulator family: Fis
Regulator locus tag: Magn03007831
Regulog: NifA - Rhodospirillales
